Organism: Ureaplasma parvum serovar 3 (strain ATCC 27815 / 27 / NCTC 11736)

Sub-pathway: CTP from cytidine
Step 1 of 3: Uridine kinase, gene udk (UPA3_0348), UniProt B1AIX1, EC 2.7.1.48
  uridine + ATP = UMP + ADP + H(+) [RHEA:16825]
  cytidine + ATP = CMP + ADP + H(+) [RHEA:24674]
  Location: Cytoplasm
  Evidence for the pathway: by sequence model

Pathway: CTP biosynthesis via salvage pathway (pyrimidine metabolism) in Ureaplasma parvum serovar 3 (strain ATCC 27815 / 27 / NCTC 11736).
